MNXR147140: cholinesterase

Reaction: an acylcholine + H2O = a carboxylate + choline
Not balanced or not checked.
EC numbers: 3.1.1.8 (cholinesterase)

The same reaction in each source database:
- MetaCyc CHOLINESTERASE-RXN: an acylcholine + H2O => choline + a carboxylate + H+
